Kinetic measurements of one enzymatic reaction
Campylobacter jejuni: Transferring phosphorous-containing groups (EC 2.7), Cj1416c (Q0P8J8).
  forward direction; cofactor Mg2+; recombinant; pH 8, 25 °C; concentration(N5-Phospho-L-glutamine) 0.0001 to 0.002 M, concentration(unknown compound) 1e-07 M, kcat/Km(N5-Phospho-L-glutamine) 7900 ± 2100 M^-1 s^-1, concentration(Mg2+) 0.007 M, Km(N5-Phospho-L-glutamine) 0.00012 ± 3e-05 M, concentration(CTP) 0.005 M, kcat 0.95 ± 0.1 s^-1
  forward direction; cofactor Mg2+; recombinant; pH 8, 25 °C; concentration(unknown compound) 5e-08 M, Km(CTP) 0.00017 ± 3.5e-05 M, kcat 0.95 ± 0.1 s^-1, concentration(Mg2+) 0.0041 to 0.006 M, kcat/Km(CTP) 5600 ± 1300 M^-1 s^-1, concentration(N5-Phospho-L-glutamine) 0.002 M, concentration(CTP) 0.0001 to 0.002 M

Reaction: CTP + N5-Phospho-L-glutamine <-> Diphosphate + CDP-L-glutamine (SABIO-RK)